MNXR191259: Indole-3-acetyl-beta-1-D-glucoside:myo-inositol indoleacetyltransferase

Reaction: myo-inositol + 1-O-(indol-3-ylacetyl)-beta-D-glucose = indole-3-acetyl-1D-myo-inositol + D-glucose
Mass and charge balanced.
Compounds:
- myo-inositol (MNXM1105941; chebi:17268), C6H12O6, charge 0, SMILES O[C@H]1[C@H](O)[C@@H](O)[C@H](O)[C@@H](O)[C@H]1O
- 1-O-(indol-3-ylacetyl)-beta-D-glucose (MNXM1879; chebi:17990), C16H19NO7, charge 0, SMILES O=C(CC1=CNC2=CC=CC=C12)O[C@@H]1O[C@H](CO)[C@@H](O)[C@H](O)[C@H]1O
- indole-3-acetyl-1D-myo-inositol (MNXM1106758; chebi:15711), C16H19NO7, charge 0, SMILES O=C(CC1=CNC2=CC=CC=C12)O[C@@H]1[C@H](O)[C@H](O)[C@@H](O)[C@H](O)[C@H]1O
- D-glucose (MNXM1364061; chebi:4167), C6H12O6, charge 0, SMILES OC[C@H]1OC(O)[C@H](O)[C@@H](O)[C@@H]1O
EC numbers: 2.3.1.72 (indoleacetylglucose--inositol O-acyltransferase)

The same reaction in each source database:
- MetaCyc 2.3.1.72-RXN: myo-inositol + 1-O-(indol-3-ylacetyl)-beta-D-glucose => 1D-1-O-(indol-3-yl)acetyl-myo-inositol + D-glucopyranose
- Rhea 21180: 1-O-(indol-3-ylacetyl)-beta-D-glucose + myo-inositol = indole-3-acetyl-1D-myo-inositol + D-glucose
- ModelSEED rxn03009 (Indole-3-acetyl-beta-1-D-glucoside:myo-inositol indoleacetyltransferase; Indole-3-acetyl-beta-1-D-glucoside:myo-inositol; R04333; indoleacetyltransferase): L-Inositol + Indole-3-acetyl-beta-1-D-glucoside = D-Glucose + Indole-3-acetyl-myo-inositol
- ModelSEED rxn39456 (Indole-3-acetyl-beta-1-D-glucoside:myo-inositol indoleacetyltransferase): L-Inositol + Indole-3-acetyl-beta-1-D-glucose = D-Glucose + Indole-3-acetyl-myo-inositol
